Depicted regions primarily reside within the dental follicle tissue surrounding the root apex
Abnormal dental follicle cells: A crucial determinant in tooth eruption disorders (Review). Jiahao Chen, et al. Mol Med Rep. 2024 Sep;30(3). PMC11284857, F4

Depicted regions primarily reside within the dental follicle tissue surrounding the root apex. Overexpression of β-catenin in the Wnt/β-catenin signaling pathway promotes differentiation of DFCs into cementoblasts, thereby enhancing cementum formation. Conversely, loss of Tgfbr2 and Smad4 in the TGF-β signaling pathway, as well as BMP2 deficiency in the BMP signaling pathway inhibits the formation of cementoblasts, Eventually, an excess or deficiency of cementum can result in abnormal root development. The excessive upregulation of Wnt10b and β-catenin in the Wnt/β-catenin signaling pathway leads to a significant increase in bone mass by promoting osteoblast differentiation. The loss of the Tgfbr2 in the TGF-β signaling pathway inhibits the differentiation of DFC into osteoblasts, leading to the block of alveolar bone formation. Loss of Ptch1 receptors inhibits the proliferation of DFCs, thereby affecting tooth eruption. BMP, bone morphogenetic protein; DFC, dental follicle cell; Ptch1, patched 1; Tgfbr2, TGF-β type 2 receptor

Automatic matches of the figure's words to Homo sapiens gene names (unchecked): WNT10B, PTCH1, SMAD4, TGFBR2
